Type: protein
Organism: Severe acute respiratory syndrome coronavirus 2

Targets:
1. [this protein] ([this protein], Severe acute respiratory syndrome coronavirus 2) up-regulates Apoptosis (phenotype) (indirect). PMID 33188728
2. [this protein] ([this protein], Severe acute respiratory syndrome coronavirus 2) down-regulates the activity of 40S cytosolic small ribosomal subunit (complex) by binding. PMID 33188728
3. [this protein] ([this protein], Severe acute respiratory syndrome coronavirus 2) down-regulates the activity of RPS2 by binding. PMID 33188728
4. [this protein] ([this protein], Severe acute respiratory syndrome coronavirus 2) down-regulates the activity of RPS3 by binding. PMID 33188728

Regulator: Host translation inhibitor nsp1
Identifier: P0DTD1-PRO_0000449619
Protein name: Replicase polyprotein 1ab